Reaction: 3'-Phosphoadenylyl sulfate + Rhamnetin <-> Adenosine 3',5'-bisphosphate + Rhamnetin 3-sulfate (SABIO-RK)
MetaNetX Reaction: MNXR131423

Flaveria chloraefolia: flavonol 3-sulfotransferase (EC 2.8.2.25), P52836. Source: Novel flavonol 3-sulfotransferase. Purification, kinetic properties, and partial amino acid sequence (PMID 1309801).
  Rhamnetin + 3'-Phosphoadenylyl sulfate => Adenosine 3',5'-bisphosphate + Rhamnetin 3-sulfate; tissue leaf; rate law Ordered Bi Bi; pH 6, 30 °C; Km(Rhamnetin) 1.8e-07 M, concentration(unknown compound) 0 to 0.6 mg/ml, concentration(3'-Phosphoadenylyl sulfate) 1e-06 M, concentration(Rhamnetin) 0 to 1e-06 M, Vmax/Km(Rhamnetin) 9.33 l g^-1 s^-1, Vmax 1.68e-06 katal g^-1
Flaveria chloraefolia: flavonol 3-sulfotransferase (EC 2.8.2.25), P52836. Source: Mutational analysis of domain II of flavonol 3-sulfotransferase (PMID 9288931).
  Rhamnetin + 3'-Phosphoadenylyl sulfate => Adenosine 3',5'-bisphosphate + Rhamnetin 3-sulfate; rate law Michaelis-Menten; recombinant; pH 7.5, 25 °C; kcat 0.6 s^-1, Km(Rhamnetin) 3.9e-07 M, kcat/Km(Rhamnetin) 1.55e+06 M^-1 s^-1
  3'-Phosphoadenylyl sulfate + Rhamnetin => Adenosine 3',5'-bisphosphate + Rhamnetin 3-sulfate